LPS lipid A biosynthesis in Micrococcus luteus (strain ATCC 4698 / DSM 20030 / JCM 1464 / CCM 169 / CCUG 5858 / IAM 1056 / NBRC 3333 / NCIMB 9278 / NCTC 2665 / VKM Ac-2230) (Micrococcus lysodeikticus)

Class: Bacterial outer membrane biogenesis

Member: Bifunctional protein GlmU, gene glmU (Mlut_05450), UniProt C5C9D1, EC 2.7.7.23, 2.3.1.157
  alpha-D-glucosamine 1-phosphate + acetyl-CoA = N-acetyl-alpha-D-glucosamine 1-phosphate + CoA + H(+) [RHEA:13725]
  N-acetyl-alpha-D-glucosamine 1-phosphate + UTP + H(+) = UDP-N-acetyl-alpha-D-glucosamine + diphosphate [RHEA:13509]
  Cofactors: Mg(2+)
  Location: Cytoplasm
  Function: Catalyzes the last two sequential reactions in the de novo biosynthetic pathway for UDP-N-acetylglucosamine (UDP-GlcNAc). The C-terminal domain catalyzes the transfer of acetyl group from acetyl coenzyme A to glucosamine-1-phosphate (GlcN-1-P) to produce N-acetylglucosamine-1-phosphate (GlcNAc-1-P), which is converted into UDP-GlcNAc by the transfer of uridine 5-monophosphate (from uridine 5-triphosphate), a reaction catalyzed by the N-terminal domain.
  Evidence for the pathway: by sequence model
